Temelastine H1-Antihistamine Action
Source: PathBank, through Pathway Commons. Organism: Homo sapiens.
These relations were computed from reaction records, so a cited paper may support only one of the underlying steps.

Network:
- histamine affects HRH1 [PMID 2419744, 11238657, 12147327, 16354729, 18360087, 23333628].
- 1-phosphatidyl-1D-myo-inositol 4,5-bisphosphate is consumed under control of PLCB1 [PMID 11672421, 11752597, 15219998, 15343367, 17376402].
- 1-phosphatidyl-1D-myo-inositol 4,5-bisphosphate is used to produce 1D-myo-inositol 1,4,5-trisphosphate [PMID 7486687, 10579907, 11399424, 11672421, 11752597, 13678960 and 5 more]; 1,2-diacyl-sn-glycerol.
- PLCB1 controls production of 1D-myo-inositol 1,4,5-trisphosphate [PMID 1319997, 1328213, 1708307, 2558572, 3144974, 7683662 and 35 more]; 1,2-diacyl-sn-glycerol [PMID 1333955, 1374290, 1376928, 1599430, 1644792, 1705565 and 20 more].
- ITPR1 controls transport of the chemical calcium(2+) [PMID 1693919, 11413485, 12471263, 15545263, 16920709, 17429043 and 5 more].
- Found in complexes with one another: GNAQ, GNB1, GNG2, HRH1 [PMID 7972043, 9238069, 10518015, 15004227, 15782186, 16099817 and 3 more].
- GNAQ interacts with PLCB1 [PMID 11753430, 12193606, 16754659].
- NFKB1 interacts with PRKCB.

Genes (8): GNAQ, GNB1, GNG2, HRH1, ITPR1, NFKB1, PLCB1, PRKCB
Small molecules (5): 1,2-diacyl-sn-glycerol; 1-phosphatidyl-1D-myo-inositol 4,5-bisphosphate; 1D-myo-inositol 1,4,5-trisphosphate; calcium(2+); histamine